MNXR164497: reaction in the MetaNetX namespace

Reaction: S-adenosyl-L-homocysteine (MNXM1102167) + H(+) (MNXM1) + S-methyl glutathione (MNXM81311) = S-adenosyl-L-methionine (MNXM1363767) + glutathione (MNXM490899)
Mass and charge balanced.
Compounds:
- S-adenosyl-L-homocysteine (MNXM1102167; chebi:57856), C14H20N6O5S, charge 0, SMILES NC1=NC=NC2=C1N=CN2[C@@H]1O[C@H](CSCC[C@H]([NH3+])C(=O)[O-])[C@@H](O)[C@H]1O
- H(+) (MNXM1; mnx:PROTON), H, charge 1, SMILES [H+]
- S-methyl glutathione (MNXM81311; chebi:141467), C11H18N3O6S, charge -1, SMILES CSC[C@H](NC(=O)CC[C@H]([NH3+])C(=O)[O-])C(=O)NCC(=O)[O-]
- S-adenosyl-L-methionine (MNXM1363767; chebi:59789), C15H23N6O5S, charge 1, SMILES C[S+](CC[C@H]([NH3+])C(=O)[O-])C[C@H]1O[C@@H](N2C=NC3=C2N=CN=C3N)[C@H](O)[C@@H]1O
- glutathione (MNXM490899; chebi:57925), C10H16N3O6S, charge -1, SMILES [NH3+][C@@H](CCC(=O)N[C@@H](CS)C(=O)NCC(=O)[O-])C(=O)[O-]
EC numbers: 2.1.1

The same reaction in each source database:
- MetaCyc RXN-19922: S-adenosyl-L-methionine + glutathione => S-methylglutathione + S-adenosyl-L-homocysteine + H+
